Automatic matches of the figure's words to Homo sapiens gene names (unchecked): HDAC3, ANXA1, CXCL10, TUSC2, HMGB1, CALR, XBP1

Caption: Immunogenic cell death (ICD) induced by epigenetic modifiers of DNA methyltransferase, histone deacetylase and proteasome inhibitors. DNA methyltransferase, histone deacetylase, and proteasome inhibitors can enhance immune responses and ultimately regulate ICD. The histone deacetylase HDAC3 and the demethylating agent decitabine can promote interferon-I signaling and increase CXCL10 expression, which further induce ICD. HFY-4A can promote the transcription of TUSC2 by facilitating the acetylation of histone H3K56 on the TUSC2 promoter. The expression of ANXA1 is inhibited by methylation, and DNMTi can restore the expression and secretion of ANXA1 during ICD. Bortezomib and carfilzomib can induce the expression of CRT through the endoplasmic reticulum stress pathway IRE1-XBP1
Paper: Regulation of immunogenic cell death and potential applications in cancer therapy. Kun Fang, et al. Front Immunol. 2025;16(NA). PMC11979251, F2
Pathway figure: Immunogenic cell death (ICD) induced by epigenetic modifiers of DNA methyltransferase, histone deacetylase and proteasome inhibitors
